Organism: Homo sapiens
Source: CellPhoneDB, functional category of intercellular communication
Parent category: receptor

Members (1):
- EGFR

Category: estrogen receptor